gibberellin A9 O-methyltransferase
EC 2.1.1.275
Class: Transferases > Transferring one-carbon groups > Methyltransferases
Systematic name: S-adenosyl-L-methionine:gibberellin A9 O-methyltransferase
Also called: GAMT1

[Reaction]
  S-adenosyl-L-methionine + gibberellin A9 = S-adenosyl-L-homocysteine + methyl gibberellin A9

[Reactions in KEGG]
  S-Adenosyl-L-methionine + Gibberellin A9 <=> S-Adenosyl-L-homocysteine + Methyl gibberellin A9 (R10449)

[Substrates]
  S-adenosyl-L-methionine; gibberellin A9

[Products]
  S-adenosyl-L-homocysteine; methyl gibberellin A9

[Comment]
  The enzyme also methylates gibberellins A20 (95%), A3 (80%), A4 (69%) and A34 (46%) with significant activity.

[Orthologs]
  gibberellin A9 O-methyltransferase (GAMT1, K18885): Arabidopsis GAMT1

[History]
  EC 2.1.1.275 created 2013

[References]
  Varbanova M et al. Methylation of gibberellins by Arabidopsis GAMT1 and GAMT2. Plant Cell 19:32-45 (2007) PMID:17220201
